MNXR204512: reaction in the MetaNetX namespace

Reaction: 4 PMF [side 1] + 4 Ferricytochrome c [side 2] + 2 H2O [side 2] = 4 PMF [side 2] + 4 Ferrocytochrome C [side 2] + 4 H(+) [side 2] + O2 [side 2]
Mass and charge balanced. Transport between compartments.
Compounds:
- PMF (MNXM01; mnx:PMF), H, charge 1, SMILES [H+]
- Ferricytochrome c (MNXM1582433; vmhM:ficytC), C42H52FeN8O6S2, charge 1, SMILES CN=C(O)C(N)CSC(C)C1=C(C)/C2=C/C3=C(C(C)SCC(N)C(=O)[N-]C)C(C)=C(/C=C4NC(=C\C5=N/C(=C\C1=N2)C(C)=C5CCC(=O)O)/C(CCC(=O)[O-])=C\4C)N3.[Fe+3]
- H2O (WATER; mnx:WATER), H2O, charge 0, SMILES [H]O[H]
- Ferrocytochrome C (MNXM1582439; vmhM:focytC), C42H52FeN8O6S2, charge 0, SMILES CN=C(O)C(N)CSC(C)C1=C(C)/C2=C/C3=C(C(C)SCC(N)C(=O)[N-]C)C(C)=C(/C=C4NC(=C\C5=N/C(=C\C1=N2)C(C)=C5CCC(=O)O)/C(CCC(=O)[O-])=C\4C)N3.[Fe+2]
- H(+) (MNXM1; mnx:PROTON), H, charge 1, SMILES [H+]
- O2 (MNXM735438; chebi:15379), O2, charge 0, SMILES O=O

The same reaction in each source database:
- VMH CYOOm2: O2 [mitochondrion] + 8 h [mitochondrion] + 4 Ferrocytochrome C [mitochondrion] => 2 Water [mitochondrion] + 4 h [cytosol] + 4 Ferricytochrome c [mitochondrion]
- VMH CYOOm2i: O2 [mitochondrion] + 8 h [mitochondrion] + 4 Ferrocytochrome C [mitochondrion] => 2 Water [mitochondrion] + 4 Ferricytochrome c [mitochondrion] + 4 h [i]
